Regulon: SoxR regulon
Organism: Pseudomonas aeruginosa PAO1
Source: RegPrecise 3
Regulator type: Transcription factor
Regulation mode: activator (repressor)
Size: 7 genes in 4 operons
Method: comparative genomics reconstruction; positions are relative to the first gene's start codon
Biological process: Superoxide stress response
Effector: Paraquat
Regulator family: MerR
Regulator locus tag: PA2273
Regulog: SoxR - Pseudomonadaceae

Regulated operons:
- PF07690. Site: ACCTCAAGTTAACTTGAGCT at -83 (score 6.7). Genes: PF07690 (PA3718): Permease of the major facilitator superfamily.
- mexG-mexH-mexI-opmD. Site: ACCTCAACTTAACTTGAGGT at -125 (score 6.9). Genes: mexG (PA4205): Membrane protein; mexH (PA4206): RND transporter, membrane fusion protein; mexI (PA4207): RND transporter, membrane fusion protein; opmD (PA4208): RND transporter, outer membrane protein.
- PF03992. Site: ACCTCAAGTTTGCTTGAGGT at -67 (score 6.4). Genes: PF03992 (PA2274): Monooxygenase.
- soxR. Site: ACCTCAAGCAAACTTGAGGT at -30 (score 6.4). Genes: soxR (PA2273): Redox-sensitive transcriptional activator, MerR family.
